Pathway figure: SAM treatment during hepatocarcinogenesis
Paper: Deregulation of methionine metabolism as determinant of progression and prognosis of hepatocellular carcinoma. Rosa M. Pascale, et al. Transl Gastroenterol Hepatol. 2018;3:36. PMC6044036, Figure 2
Candidate Homo sapiens genes, from OCR of the figure and alias matching: MYC, DUSP1, APEX1, IL6, USP7

Caption: Effects of SAM treatment during hepatocarcinogenesis. SAM is involved in DNA methylation and stabilization of the DNA repair enzyme APEX1. SAM antioxidant activity reduces genomic instability. The inhibition by SAM of LKB1/AMPK axis increases cytoplasmic concentration of HuR, which stabilizes p53 and USP7 mRNAs. Through the control of the LKB1/AMPK axis, SAM impedes the production of IL6 and cytokines and the activation of iNOS and eNOS, thus limiting the oxidative damage. SAM also controls cell growth and survival by inducing PPA2 expression that phosphorylates and inactivates AKT and its targets. Moreover, PPA2 activation and DUSP1 stabilization inhibit RAS/ERK pathway. Finally, SAM affects cell cycle by inhibiting c-MYC expression and polyamine synthesis. SAM, S-adenosylmethionine. Adapted with permission from Frau et al., 2013.
